IMP biosynthesis via de novo pathway in Sulfurisphaera tokodaii (strain DSM 16993 / JCM 10545 / NBRC 100140 / 7) (Sulfolobus tokodaii)

Class: Purine metabolism

Sub-pathway: 5-amino-1-(5-phospho-D-ribosyl)imidazole-4-carboxamide from 5-amino-1-(5-phospho-D-ribosyl)imidazole-4-carboxylate
Step 1 of 2: Phosphoribosylaminoimidazole-succinocarboxamide synthase, gene purC (STK_14930), UniProt Q970V9, EC 6.3.2.6
  5-amino-1-(5-phospho-D-ribosyl)imidazole-4-carboxylate + L-aspartate + ATP = (2S)-2-[5-amino-1-(5-phospho-beta-D-ribosyl)imidazole-4-carboxamido]succinate + ADP + phosphate + 2 H(+) [RHEA:22628]
  Evidence for the pathway: by sequence model

Sub-pathway: 5-formamido-1-(5-phospho-D-ribosyl)imidazole-4-carboxamide from 5-amino-1-(5-phospho-D-ribosyl)imidazole-4-carboxamide (formate route)
Step 1 of 1: 5-formaminoimidazole-4-carboxamide-1-(beta)-D-ribofuranosyl 5'-monophosphate synthetase, gene purP (STK_02890), UniProt Q975Y9, EC 6.3.4.23
  5-amino-1-(5-phospho-beta-D-ribosyl)imidazole-4-carboxamide + formate + ATP = 5-formamido-1-(5-phospho-D-ribosyl)imidazole-4-carboxamide + ADP + phosphate [RHEA:24836]
  Cofactors: Mg(2+), Mn(2+)
  Function: Catalyzes the ATP- and formate-dependent formylation of 5-aminoimidazole-4-carboxamide-1-beta-d-ribofuranosyl 5'-monophosphate (AICAR) to 5-formaminoimidazole-4-carboxamide-1-beta-d-ribofuranosyl 5'-monophosphate (FAICAR) in the absence of folates.
  Evidence for the pathway: by sequence model

Sub-pathway: N(2)-formyl-N(1)-(5-phospho-D-ribosyl)glycinamide from N(1)-(5-phospho-D-ribosyl)glycinamide (formate route)
Step 1 of 1: Formate-dependent phosphoribosylglycinamide formyltransferase, gene purT (STK_23070), UniProt Q96Y60, EC 6.3.1.21
  N(1)-(5-phospho-beta-D-ribosyl)glycinamide + formate + ATP => N(2)-formyl-N(1)-(5-phospho-beta-D-ribosyl)glycinamide + ADP + phosphate + H(+) [RHEA:24829]
  Function: Involved in the de novo purine biosynthesis. Catalyzes the transfer of formate to 5-phospho-ribosyl-glycinamide (GAR), producing 5-phospho-ribosyl-N-formylglycinamide (FGAR). Formate is provided by PurU via hydrolysis of 10-formyl-tetrahydrofolate.
  Evidence for the pathway: by sequence model

Sub-pathway: 5-amino-1-(5-phospho-D-ribosyl)imidazole from N(2)-formyl-N(1)-(5-phospho-D-ribosyl)glycinamide
Step 1 of 2: Phosphoribosylformylglycinamidine synthase subunit PurL, gene purL (STK_14950), UniProt Q970V6, EC 6.3.5.3
  N(2)-formyl-N(1)-(5-phospho-beta-D-ribosyl)glycinamide + L-glutamine + ATP + H2O = 2-formamido-N(1)-(5-O-phospho-beta-D-ribosyl)acetamidine + L-glutamate + ADP + phosphate + H(+) [RHEA:17129]
  Location: Cytoplasm
  Function: Part of the phosphoribosylformylglycinamidine synthase complex involved in the purines biosynthetic pathway. Catalyzes the ATP-dependent conversion of formylglycinamide ribonucleotide (FGAR) and glutamine to yield formylglycinamidine ribonucleotide (FGAM) and glutamate. The FGAM synthase complex is composed of three subunits. PurQ produces an ammonia molecule by converting glutamine to glutamate. PurL transfers the ammonia molecule to FGAR to form FGAM in an ATP-dependent manner. PurS interacts with PurQ and PurL and is thought to assist in the transfer of the ammonia molecule from PurQ to PurL.
  Evidence for the pathway: by sequence model
Step 2 of 2: Phosphoribosylformylglycinamidine cyclo-ligase, gene purM (STK_14990), UniProt Q970V2, EC 6.3.3.1
  2-formamido-N(1)-(5-O-phospho-beta-D-ribosyl)acetamidine + ATP = 5-amino-1-(5-phospho-beta-D-ribosyl)imidazole + ADP + phosphate + H(+) [RHEA:23032]
  Location: Cytoplasm
  Evidence for the pathway: by sequence model
